Reactions with no subsystem in Corynebacterium striatum (part 3 of 6)
Subsystem of iCstrKCNa01FB23 (BioModels MODEL2304270005), a genome-scale metabolic model of Corynebacterium striatum. It holds 890 reactions and 406 genes.

- Acetyl-CoA + 19 H+ + 7 Malonyl-CoA + 13 NADPH -> 7 CO2 + 8 CoA + 6 H2O + Hexadecenoate (n-C16:1) + 13 NADP+ in the cytosol. B-ketoacyl synthetase (n-C16:1), encoded by WP_086890866.
- 2-Acyl-sn-glycero-3-phosphoethanolamine (n-C16:1) + ATP + Hexadecenoate (n-C16:1) -> AMP + Phosphatidylethanolamine (dihexadec-9enoyl, n-C16:1) + Diphosphate in the cytosol. 2-acyl-glycerophospho-ethanolamine acyltransferase (n-C16:1), no gene assigned.
- ATP [cytosol] + H2O [cytosol] + Phosphatidylethanolamine (dihexadec-9enoyl, n-C16:1) [cytosol] -> ADP [cytosol] + H+ [cytosol] + Phosphate [cytosol] + Phosphatidylethanolamine (dihexadec-9enoyl, n-C16:1) [periplasm]. Phosphatidylethanolamine transport via ABC system (n-C16:1, periplasm), encoded by WP_086890921 or WP_086892333.
- H2O + Phosphatidylethanolamine (dihexadec-9enoyl, n-C16:1) -> 2-Acyl-sn-glycero-3-phosphoethanolamine (n-C16:1) + H+ + Hexadecenoate (n-C16:1) in the periplasm. Phospholipase A1 (phosphatidylethanolamine, n-C16:1) (periplasm), no gene assigned.
- 2-Acyl-sn-glycero-3-phosphoethanolamine (n-C16:1) [periplasm] -> 2-Acyl-sn-glycero-3-phosphoethanolamine (n-C16:1) [cytosol]. 2-Acyl-sn-glycero-3-phosphoethanolamine (n-C16:1) transporter via facilitated diffusion (periplasm), no gene assigned.
- ATP [cytosol] + CoA [cytosol] + H+ [periplasm] + Hexadecenoate (n-C16:1) [periplasm] -> AMP [cytosol] + H+ [cytosol] + Hexadecenoyl-CoA (n-C16:1CoA) [cytosol] + Diphosphate [cytosol]. Fatty-acid-CoA ligase (hexadecenoate transport via vectoral Co-A coupling), encoded by WP_086891565 or WP_086892149 or WP_086892152 or WP_086892198.
- Hexadecenoyl-CoA (n-C16:1CoA) <-> Trans-Hexadec-2-enoyl-CoA in the cytosol. 3-cis-2-trans-enoyl-CoA isomerase (EC 5.3.3.8), encoded by WP_049146705.
- H2O + Hexadecenoyl-CoA (n-C16:1CoA) -> CoA + H+ + Hexadecenoate (n-C16:1) in the cytosol. Fatty-acid-CoA thioesterase (hexadecenoate), encoded by WP_086890758.
- ATP + CoA + Hexadecenoate (n-C16:1) -> AMP + Hexadecenoyl-CoA (n-C16:1CoA) + Diphosphate in the cytosol. Fatty acid  CoA ligase  hexadecenoate, encoded by WP_086892149 or WP_086892198.
- Acetyl-CoA + 20 H+ + 7 Malonyl-CoA + 14 NADPH -> 7 CO2 + 8 CoA + 6 H2O + Hexadecanoate (n-C16:0) + 14 NADP+ in the cytosol. B-ketoacyl synthetase (palmitate, n-C16:0) (EC 2.3.1.85), encoded by WP_086890866.
- 3 H+ + Hexadecanoate (n-C16:0) + Malonyl-CoA + 2 NADPH -> CO2 + CoA + H2O + 2 NADP+ + Octadecanoate (n-C18:0) in the cytosol. Fatty acid synthase  n C180 (EC 2.3.1.85), encoded by WP_086890757 or WP_086890814.
- 4 H+ + Hexadecanoate (n-C16:0) + Malonyl-CoA + 3 NADPH + O2 -> CO2 + CoA + 3 H2O + 3 NADP+ + Octadecenoate (n-C18:1) in the cytosol. Fatty acid synthase  n C181, encoded by WP_086890814.
- Acetyl-CoA + Cys-1D-myo-inositol 2-deoxy-D-glucopyranoside -> CoA + Mycothiol (reduced) + H+ in the cytosol. Mycothiol synthase, encoded by WP_086890767.
- Mycothiol (reduced) + Bimane -> 2 H+ + Bimane conjugated mycothiol (mtb) in the cytosol. BMNMSHS, no gene assigned.
- H2O + Bimane conjugated mycothiol (mtb) -> 1D-myo-inositol 2-deoxy-D-glucopyranoside + Acetyl-cystine-bimane in the cytosol. MSHAMID, encoded by WP_086891693.
- Acetyl-cystine-bimane [cytosol] <-> Acetyl-cystine-bimane [extracellular space]. ACYSBMNt, no gene assigned.
- ATP + L-Cysteine + 1D-myo-inositol 2-deoxy-D-glucopyranoside -> AMP + H+ + Diphosphate + Cys-1D-myo-inositol 2-deoxy-D-glucopyranoside in the cytosol. Cys-1D-myo-inositol 2-deoxy-D-glucopyranoside synthase, encoded by WP_086891406.
- Acetyl-CoA + Undecaprenyl diphosphate galactose-rhamnose-mannose-abequose -> CoA + Undecaprenyl diphosphate galactose-rhamnose-mannose-abequose-acetyl in the cytosol. O-antigen Acetyl-Transferase, no gene assigned.
- H+ [periplasm] + Undecaprenyl diphosphate galactose-rhamnose-mannose-abequose-acetyl [cytosol] -> H+ [cytosol] + Undecaprenyl diphosphate galactose-rhamnose-mannose-abequose-acetyl [periplasm]. O-antigen unit (O5) translocase, no gene assigned.
- Undecaprenyl diphosphate galactose-rhamnose-mannose-abequose-acetyl [periplasm] -> Undecaprenyl diphosphate galactose-rhamnose-mannose-abequose-acetyl [extracellular space]. O-antigen unit (O5) translocase, no gene assigned.
- 4 H+ + Malonyl-CoA + 3 NADPH + O2 + Tetradecanoate (n-C14:0) -> CO2 + CoA + 3 H2O + Hexadecenoate (n-C16:1) + 3 NADP+ in the cytosol. Fatty acid synthase  n C161, encoded by WP_086890814.
- ATP + H+ + Octanoate (n-C8:0) -> AMP + Octanoate (protein bound) + Diphosphate in the cytosol. Octanoate non-lipoylated apo domain ligase, encoded by WP_086891657.
- NAD+ + Dihydrolipoamide -> H+ + NADH + Lipoamide in the cytosol. Pyruvate dehydrogenase (dihydrolipoamide dehydrogenase) reversible (EC 1.8.1.4), encoded by WP_086892188 or WP_086892479.
- 2-Oxoglutarate + H+ + Lipoamide <-> CO2 + S Succinyldihydrolipoamide in the cytosol. Oxoglutarate dehydrogenase (lipoamide) (EC 1.2.4.2), no gene assigned.
- CoA + S Succinyldihydrolipoamide -> Succinyl-CoA + Dihydrolipoamide in the cytosol. Oxoglutarate dehydrogenase (dihydrolipoamide S-succinyltransferase) (EC 2.3.1.61), encoded by WP_086891030.
- H2O + Pyruvate + Ubiquinone-8 -> Acetate + CO2 + Ubiquinol-8 in the cytosol. Pyruvate oxidase, encoded by WP_086890746.
- Acetate [periplasm] + H+ [periplasm] <-> Acetate [cytosol] + H+ [cytosol]. Acetate reversible transport via proton symport (periplasm), encoded by WP_086891780.
- Acetate [periplasm] + Sodium [periplasm] <-> Acetate [cytosol] + Sodium [cytosol]. Na+/Acetate symport (periplasm), encoded by WP_086891780.
- H+ + Pyruvate -> Acetaldehyde + CO2 in the cytosol. Pyruvate decarboxylase (EC 4.1.1.1), encoded by WP_086890339.
- H+ [periplasm] + Pyruvate [periplasm] <-> H+ [cytosol] + Pyruvate [cytosol]. Pyruvate reversible transport via proton symport (periplasm), encoded by WP_086891780.
- L-Malate + Menaquinone 8 -> Menaquinol 8 + Oxaloacetate in the cytosol. Malate dehydrogenase (menaquinone 8 as acceptor), encoded by WP_086891168.
- GTP + Oxaloacetate -> CO2 + GDP + Phosphoenolpyruvate in the cytosol. PEPCK re (EC 4.1.1.32), encoded by WP_086890610.
- Phosphoenolpyruvate [cytosol] + N-Acetyl-D-glucosamine [extracellular space] -> N-Acetyl-D-glucosamine 6-phosphate [cytosol] + Pyruvate [cytosol]. N-Acetyl-D-glucosamine transport via PEP:Pyr PTS, encoded by WP_005529038 and WP_086891218.
- Phosphoenolpyruvate [cytosol] + N-Acetyl-D-glucosamine [periplasm] -> N-Acetyl-D-glucosamine 6-phosphate [cytosol] + Pyruvate [cytosol]. N-Acetyl-D-glucosamine transport via PEP:Pyr PTS  (periplasm), encoded by WP_086892199.
- Phosphoenolpyruvate [cytosol] + D-Fructose [extracellular space] -> D-Fructose 1-phosphate [cytosol] + Pyruvate [cytosol]. D-fructose transport via PEP:Pyr PTS, encoded by WP_086891216 or WP_086891218 or (WP_005529038 and WP_086891218) or (WP_005529038 and WP_086891216 and WP_086891218).
- ATP + D-Fructose 1-phosphate -> ADP + D-Fructose 1,6-bisphosphate + H+ in the cytosol. Fructose-1-phosphate kinase (EC 2.7.1.56), encoded by WP_086891217.
- Phosphoenolpyruvate [cytosol] + D-Fructose [periplasm] -> D-Fructose 1-phosphate [cytosol] + Pyruvate [cytosol]. D-fructose transport via PEP:Pyr PTS (periplasm), encoded by WP_086891216.
- Phosphoenolpyruvate [cytosol] + D-Glucosamine [extracellular space] -> D-Glucosamine 6-phosphate [cytosol] + Pyruvate [cytosol]. D-glucosamine transport via PEP:Pyr PTS, encoded by WP_005529038 and WP_086891218.
- D-Glucosamine 6-phosphate + H2O -> D-Fructose 6-phosphate + Ammonium in the cytosol. Glucosamine-6-phosphate deaminase (EC 3.5.99.6), encoded by WP_086892200.
- D-Mannose 6-phosphate <-> D-Fructose 6-phosphate in the cytosol. Mannose-6-phosphate isomerase (EC 5.3.1.8), encoded by WP_086891854.
- Glyceraldehyde 3-phosphate + Sedoheptulose 7-phosphate <-> D-Erythrose 4-phosphate + D-Fructose 6-phosphate in the cytosol. Transaldolase (EC 2.2.1.2), encoded by WP_086891439.
- Phosphoenolpyruvate [cytosol] + D-Glucose [extracellular space] -> D-Glucose 6-phosphate [cytosol] + Pyruvate [cytosol]. D-glucose transport via PEP:Pyr PTS, encoded by WP_005529038 and WP_086891218.
- D-Glucose 6-phosphate + NADP+ <-> 6-phospho-D-glucono-1,5-lactone + H+ + NADPH in the cytosol. Glucose 6-phosphate dehydrogenase (EC 1.1.1.49), encoded by WP_086891440.
- D-Glucose 6-phosphate -> 1D-myo-Inositol 1-phosphate in the cytosol. Myo Inositol 1 phosphate synthase (EC 5.5.1.4), encoded by WP_086891865.
- D-Glucose 6-phosphate + UDPglucose -> H+ + Alpha,alpha'-Trehalose 6-phosphate + UDP in the cytosol. Alpha,alpha-trehalose-phosphate synthase (UDP-forming) (EC 2.4.1.15), encoded by WP_086890728.
- Phosphoenolpyruvate [cytosol] + D-Mannose [extracellular space] -> D-Mannose 6-phosphate [cytosol] + Pyruvate [cytosol]. D-mannose transport via PEP:Pyr PTS, encoded by WP_086891901 or (WP_005529038 and WP_086891218 and WP_086891901).
- H2O + D-Mannose 6-phosphate -> D-Mannose + Phosphate in the cytosol. Mannose 6-phosphate phosphatase, encoded by WP_086891345.
- Phosphoenolpyruvate [cytosol] + Sucrose [extracellular space] -> Pyruvate [cytosol] + Sucrose 6-phosphate [cytosol]. Sucrose transport via PEP:Pyr PTS, encoded by WP_086892075 or (WP_005529038 and WP_086891218).
- H2O + Sucrose 6-phosphate -> D-Fructose + D-Glucose 6-phosphate in the cytosol. Beta-fructofuranosidase (EC 3.2.1.26), encoded by WP_086892076.
- Phosphoenolpyruvate [cytosol] + Trehalose [extracellular space] -> Pyruvate [cytosol] + Alpha,alpha'-Trehalose 6-phosphate [cytosol]. Trehalose transport via PEP:Pyr PTS (EC 2.7.1.69), encoded by WP_005529038 and WP_086891218 and WP_086892075.
- H+ + Menaquinone 8 + NADH -> Menaquinol 8 + NAD+ in the cytosol. NADH dehydrogenase (menaquinone-8 & 0 protons), encoded by WP_086890681 and WP_086891123.
- 3 H+ [cytosol] + Menaquinone 8 [cytosol] + NADH [cytosol] -> Menaquinol 8 [cytosol] + NAD+ [cytosol] + 2 H+ [extracellular space]. NADH dehydrogenase (menaquinone-8 & 2 protons) (EC 1.6.5.3), encoded by WP_086890681 and WP_086891123.
- Nitrous oxide [periplasm] <-> Nitrous oxide [cytosol]. Nitrious oxide transport (diffusion), spontaneous (no gene).
- H+ + Nitrous oxide + NADH -> H2O + NAD+ + Nitrogen in the cytosol. Nitrous oxide reductase (nadh) (EC 1.7.99.6), no gene assigned.
- Nitrogen [periplasm] <-> Nitrogen [cytosol]. Nitrogen exchange, diffusion (periplasm), no gene assigned.
- (S)-Dihydroorotate + Menaquinone 6 <-> Orotate + Menaquinol 6 in the cytosol. DHORD3 (EC 1.3.3.1), encoded by WP_086891408.
- H2 + O2 + Phenylacetyl-CoA -> 1,2-Dihydroxy-1,2-dihydrophenylacetyl-CoA in the cytosol. Phenylacetyl-CoA oxygenase/reductase, encoded by (WP_086890639 and WP_086892531) or (WP_039672784 and WP_049146706 and WP_049146708 and WP_049152073) or (WP_039672784 and WP_049146706 and WP_049146708 and WP_086890534) or (WP_039672784 and WP_049146706 and WP_049146708 and WP_049152073 and WP_086890534).
- CoA + 2 H2O + 1,2-Dihydroxy-1,2-dihydrophenylacetyl-CoA -> (3S)-3-Hydroxyadipyl-CoA + Acetyl-CoA + H+ + H2 in the cytosol. 1,2-Dihydroxy-1,2-dihydrophenylacetyl-CoA Hydratase/Isomerase/Ketothiolase complex, encoded by WP_086890530 and WP_086890533.
- 2,3-dehydroadipyl-CoA + H2O <-> (3S)-3-Hydroxyadipyl-CoA in the cytosol. 2,3-dehydroadipyl-CoA hydratase (EC 4.2.1.17), encoded by WP_049146700 or WP_049146705.
- 1-hydroxy-2-methyl-2-(E)-butenyl 4-diphosphate + NADH -> H2O + Isopentenyl diphosphate + NAD+ in the cytosol. 1-hydroxy-2-methyl-2-(E)-butenyl 4-diphosphate reductase (ipdp) (EC 1.17.1.2), encoded by WP_086891322 or WP_086891673.
- Farnesyl diphosphate + 7 Isopentenyl diphosphate + 3 H+ -> 7 Diphosphate + (E,E,E,E,E,E,E,Z,Z) Decaprenyl diphosphate in the cytosol. DCPDPS, no gene assigned.
- Isopentenyl diphosphate + (E,E,E,E,E,E,E,Z,Z) Decaprenyl diphosphate -> Diphosphate + Undecaprenyl diphosphate in the cytosol. UDPDPS2, encoded by WP_005528451.
- H2O + Undecaprenyl diphosphate -> 4 H+ + Phosphate + Undecaprenyl phosphate in the cytosol. Undecaprenyl-diphosphatase, encoded by WP_086892420.
- Undecaprenyl phosphate + UDP-N-acetylmuramoyl-L-alanyl-D-glutamyl-meso-2,6-diaminopimeloyl-D-alanyl-D-alanine -> Undecaprenyl-diphospho-N-acetylmuramoyl-L-alanyl-D-glutamyl-meso-2,6-diaminopimeloyl-D-alanyl-D-alanine + UMP in the cytosol. Phospho-N-acetylmuramoyl-pentapeptide-transferase (meso-2,6-diaminopimelate) (EC 2.7.8.13), encoded by WP_086891059.
- 2 H+ + Undecaprenyl phosphate + UDPgalactose -> UMP + Undecaprenyl diphosphate galactose in the cytosol. Undecaprenol-phosphate galactosephosphotransferase, no gene assigned.
- DTDP-L-rhamnose + Undecaprenyl diphosphate galactose -> DTDP + H+ + Undecaprenyl diphosphate galactose-rhamnose in the cytosol. Rhamnosyl transferase, no gene assigned.
- GDP-D-mannose + Undecaprenyl diphosphate galactose-rhamnose -> GDP + H+ + Undecaprenyl diphosphate galactose-rhamnose-mannose in the cytosol. Mannosyl transferase, no gene assigned.
- CDP-abequose + Undecaprenyl diphosphate galactose-rhamnose-mannose -> CDP + H+ + Undecaprenyl diphosphate galactose-rhamnose-mannose-abequose in the cytosol. Abequosyl transferase, no gene assigned.
- Isopentenyl diphosphate + All trans Decaprenyl diphosphate + 3 H+ -> Diphosphate + Undecaprenyl diphosphate in the cytosol. Undecaprenyl-diphosphate synthase, encoded by WP_005528451.
- H+ + NADPH + O2 + Phenylacetyl-CoA -> H2O + NADP+ + Ring 1,2-epoxyphenylacetyl-CoA in the cytosol. Ring 1,2-phenylacetyl-CoA epoxidase (NADPH), encoded by (WP_039672784 and WP_049146706 and WP_049146708 and WP_049152073) or (WP_039672784 and WP_049146706 and WP_049146708 and WP_049152073 and WP_086890534).
- Ring 1,2-epoxyphenylacetyl-CoA <-> 2-oxepin-2(3H)-ylideneacetyl-CoA in the cytosol. Ring 1,2-epoxyphenylacetyl-CoA isomerase (oxepin-CoA forming), no gene assigned.
- 2-oxepin-2(3H)-ylideneacetyl-CoA + 2 H2O + NADP+ -> 3-oxo-5,6-dehydrosuberyl-CoA + 2 H+ + NADPH in the cytosol. Oxepin-CoA hydrolase/ 3-oxo-5,6-dehydrosuberyl-CoA semialdehyde dehydrogenase (NADP+), encoded by WP_086890530.
- 3-oxo-5,6-dehydrosuberyl-CoA + CoA -> 2,3-dehydroadipyl-CoA + Acetyl-CoA in the cytosol. 3-oxo-5,6-dehydrosuberyl-CoA thiolase (EC 2.3.1.223), encoded by WP_086890533.
- Sodium [periplasm] + 3-Methylbutanoic acid [periplasm] -> Sodium [cytosol] + 3-Methylbutanoic acid [cytosol]. Na+/Isovalerate symport (periplasm), encoded by WP_086891780.
- L-alanine-D-glutamate-meso-2,6-diaminoheptanedioate [extracellular space] <-> L-alanine-D-glutamate-meso-2,6-diaminoheptanedioate [periplasm]. LalaDgluMdap (tripeptide) transport via diffusion (extracellular to periplasm), no gene assigned.
- 4-Hydroxybenzoate [extracellular space] <-> 4-Hydroxybenzoate [periplasm]. 4-Hydroxybenzoate transport (extracellular), no gene assigned.
- H+ [periplasm] + 4-Hydroxybenzoate [periplasm] <-> 4-Hydroxybenzoate [cytosol] + H+ [cytosol]. UHBZ1t LPAREN pp RPAREN, no gene assigned.
- 4-Hydroxy-L-threonine [extracellular space] <-> 4-Hydroxy-L-threonine [periplasm]. 4-hydroxy-L-threonine transport, no gene assigned.
- H+ [periplasm] + 4-Hydroxy-L-threonine [periplasm] <-> 4-Hydroxy-L-threonine [cytosol] + H+ [cytosol]. 4-hydroxy-L-threonine transport, no gene assigned.
- 4-Hydroxy-L-threonine + ATP -> ADP + H+ + O-Phospho-4-hydroxy-L-threonine in the cytosol. 4-Hydroxy-L-threonine kinase (EC 2.7.1.-), no gene assigned.
- L-alanine-D-glutamate-meso-2,6-diaminoheptanedioate-D-alanine [extracellular space] <-> L-alanine-D-glutamate-meso-2,6-diaminoheptanedioate-D-alanine [periplasm]. LalaDgluMdapDala (pentapeptide) transport via diffusion (extracellular to periplasm), no gene assigned.
- 5-Dehydro-D-gluconate [extracellular space] <-> 5-Dehydro-D-gluconate [periplasm]. 5-Dehydro-D-gluconate transport via diffusion (extracellular to periplasm), no gene assigned.
- 5-Dehydro-D-gluconate [periplasm] + H+ [periplasm] <-> 5-Dehydro-D-gluconate [cytosol] + H+ [cytosol]. 5-Dehydro-D-gluconate transport via proton symport, reversible (periplasm), encoded by WP_086892471.
- 5-Dehydro-D-gluconate + H+ + NADH <-> L-Idonate + NAD+ in the cytosol. L-idonate 5-dehydrogenase (EC 1.1.1.366), no gene assigned.
- H+ [extracellular space] + L-Idonate [extracellular space] <-> H+ [cytosol] + L-Idonate [cytosol]. L-idonate transport via proton symport, reversible (EC 3.6.3.-), encoded by WP_086892471.
- H+ [periplasm] + L-Idonate [periplasm] <-> H+ [cytosol] + L-Idonate [cytosol]. L-idonate transport via proton symport, reversible (periplasm) (EC 3.6.3.-), encoded by WP_086892471.
- 5-Methylthio-D-ribose [extracellular space] + H+ [extracellular space] <-> 5-Methylthio-D-ribose [cytosol] + H+ [cytosol]. 5 Methylthio D ribose transport inout via proton symport, no gene assigned.
- L Arabinitol [extracellular space] <-> L Arabinitol [cytosol]. L arabinitol transport via passive diffusion, no gene assigned.
- L-Arabinose + H+ + NADPH <-> NADP+ + L Arabinitol in the cytosol. Arabinose reductase (EC 1.1.1.2, 1.1.1.21), encoded by WP_086891781.
- 4-Aminobutanoate [extracellular space] + H+ [extracellular space] <-> 4-Aminobutanoate [cytosol] + H+ [cytosol]. 4 aminobutyrate reversible transport in via proton symport, encoded by WP_086891638.
- 4-Aminobutanoate [cytosol] + L-Glutamate [periplasm] <-> L-Glutamate [cytosol] + 4-Aminobutanoate [periplasm]. 4-aminobutyrate/glutamate antiport (periplasm), no gene assigned.
- 4-Aminobutanoate [periplasm] + H+ [periplasm] -> 4-Aminobutanoate [cytosol] + H+ [cytosol]. 4-aminobutyrate transport in via proton symport (periplasm), encoded by WP_086891638.
- ATP + L-Glutamate + Ammonium -> ADP + L-Glutamine + H+ + Phosphate in the cytosol. Glutamine synthetase (EC 6.3.1.2), encoded by WP_086891004 and WP_086891023.
- L-Glutamine + H2O -> L-Glutamate + Ammonium in the cytosol. Glutaminase (EC 6.3.5.5), encoded by WP_086890820.
- L-Glutamate + H2O + NADP+ <-> 2-Oxoglutarate + H+ + NADPH + Ammonium in the cytosol. Glutamate dehydrogenase (NADP) (EC 1.4.1.4), encoded by WP_086891115.
- 2-Oxoglutarate [extracellular space] + H+ [extracellular space] <-> 2-Oxoglutarate [cytosol] + H+ [cytosol]. 2 oxoglutarate reversible transport via symport, encoded by WP_086892395.
- 2-Oxoglutarate + H+ -> CO2 + Succinic semialdehyde in the cytosol. 2 oxoglutarate decarboxylase (EC 4.1.1.71), encoded by WP_086891621.
- Isochorismate + Succinic semialdehyde -> 2-Succinyl-6-hydroxy-2,4-cyclohexadiene-1-carboxylate + Pyruvate in the cytosol. SHCHCS, encoded by WP_086892107.
- 2-Oxoglutarate + 2 H+ + Thiamine diphosphate -> CO2 + Succinate semialdehyde-thiamin diphosphate anion in the cytosol. 2-oxoglutarate decarboxylase (EC 4.1.1.71), encoded by WP_086892107.
- Isochorismate + Succinate semialdehyde-thiamin diphosphate anion -> 2-Succinyl-6-hydroxy-2,4-cyclohexadiene-1-carboxylate + Pyruvate + Thiamine diphosphate + H+ in the cytosol. 2-succinyl-6-hydroxy-2,4-cyclohexadiene 1-carboxylate synthase, encoded by WP_086892107.
- 2-Oxoglutarate + L-Tyrosine <-> 3-(4-Hydroxyphenyl)pyruvate + L-Glutamate in the cytosol. Tyrosine transaminase (EC 2.6.1.1, 2.6.1.5, 2.6.1.57), encoded by WP_086891642.
- L-Glutamate [extracellular space] + H+ [extracellular space] <-> L-Glutamate [cytosol] + H+ [cytosol]. L glutamate transport via proton symport  reversible, encoded by WP_086891659.
- L-Glutamate [periplasm] + H+ [periplasm] <-> L-Glutamate [cytosol] + H+ [cytosol]. L-glutamate transport via proton symport, reversible (periplasm), encoded by WP_086891614.
- Glyceraldehyde 3-phosphate + L-Glutamine + Alpha-D-Ribose 5-phosphate -> L-Glutamate + H+ + 3 H2O + Phosphate + Pyridoxal 5'-phosphate in the cytosol. Pyridoxal-5-phosphate synthase, encoded by WP_086891993 or (WP_086891992 and WP_086891993).
- N-Acetyl-D-glucosamine [extracellular space] <-> N-Acetyl-D-glucosamine [periplasm]. N-Acetyl-D-glucosamine transport via diffusion (extracellular to periplasm), no gene assigned.
- NAD+ + Decanoyl CoA <-> Trans-Dec-2-enoyl-CoA + H+ + NADH in the cytosol. Acyl CoA dehydrogenase  decanoyl CoA (EC 1.1.1, 1.3.99.3), no gene assigned.
- Adenine [extracellular space] <-> Adenine [periplasm]. Adenine transport via diffusion (extracellular to periplasm), no gene assigned.
- AMP + GTP <-> ADP + GDP in the cytosol. Adentylate kinase (GTP) (EC 2.7.4.4), encoded by WP_086892064.
- 5-amino-1-(5-phospho-D-ribosyl)imidazole + H2O -> 4-Amino-5-hydroxymethyl-2-methylpyrimidine + Glycolaldehyde + 0.5 O2 + Phosphate in the cytosol. 4 amino 5 hydroxymethyl 2 methylpyrimidine synthetase, encoded by WP_086891146.
- ATP [cytosol] + H2O [cytosol] + L-Alanine [extracellular space] -> ADP [cytosol] + L-Alanine [cytosol] + H+ [cytosol] + Phosphate [cytosol]. L-alanine transport via ABC system, encoded by WP_086890403.
- L-Alanine [extracellular space] + Sodium [extracellular space] -> L-Alanine [cytosol] + Sodium [cytosol]. Alanine-Sodium symporter, encoded by WP_086890785.
- H2O + NADP+ + Propanal -> 2 H+ + NADPH + Propionate (n-C3:0) in the cytosol. Aldehyde dehydrogenase (propanal, NADP), encoded by WP_005529733.
- Dihydroxyacetone phosphate + H2O -> Dihydroxyacetone + Phosphate in the cytosol. Alkaline phosphatase (EC 3.1.3.2), encoded by WP_086890523.
- Acetol + H+ + NADPH -> (S)-Propane-1,2-diol + NADP+ in the cytosol. Aldose reductase (acetol), no gene assigned.
- H+ + L-Lactaldehyde + NADH <-> (S)-Propane-1,2-diol + NAD+ in the cytosol. Lacaldehyde reductase (S-propane-1,2-diol forming) (EC 1.1.1.77), no gene assigned.
- 5-amino-1-(5-phospho-D-ribosyl)imidazole + H2O -> 4-Amino-2-methyl-5-phosphomethylpyrimidine + 2 Formate + 5 H+ in the cytosol. 4-amino-2-methyl-5-phosphomethylpyrimidine synthetase, encoded by WP_086891146.
- Formate [cytosol] + 3 H+ [cytosol] + Ubiquinone-8 [cytosol] -> CO2 [cytosol] + Ubiquinol-8 [cytosol] + 2 H+ [extracellular space]. Formate dehydrogenase (quinone-8: 2 protons) (EC 1.2.2.1), encoded by WP_086891655 or (WP_086891654 and WP_086891655).
- ATP + CoA + Formate -> AMP + Formyl-CoA + Diphosphate in the cytosol. FORMCOAL, no gene assigned.
- Formate [cytosol] + H+ [extracellular space] -> H+ [cytosol] + Formate [extracellular space]. Formate transport out via proton antiport, encoded by WP_086892073.
- Formate [extracellular space] + H+ [extracellular space] -> Formate [cytosol] + H+ [cytosol]. Formate transport in via proton symport, encoded by WP_086892073.
- Formate [cytosol] -> Formate [periplasm]. Formate transport via diffusion (cytoplasm to periplasm), no gene assigned.
- 2 H+ [cytosol] + Ubiquinone-8 [cytosol] + Formate [periplasm] -> Ubiquinol-8 [cytosol] + CO2 [periplasm] + H+ [periplasm]. Formate dehydrogenase (quinone-8) (periplasm), encoded by WP_086891654 or WP_086891655 or (WP_086891654 and WP_086891655).
- 2 H+ [cytosol] + Ubiquinone-8 [cytosol] + Formate [periplasm] -> CO2 [cytosol] + Ubiquinol-8 [cytosol] + H+ [periplasm]. Formate dehydrogenase (quinone-8) (periplasm) (EC 1.2.2.1), encoded by WP_086891655 or (WP_086891654 and WP_086891655).
- 5-amino-1-(5-phospho-D-ribosyl)imidazole + H2O + NAD+ -> 4-Amino-2-methyl-5-phosphomethylpyrimidine + 2 Formate + 4 H+ + NADH in the cytosol. 4-amino-2-methyl-5-phosphomethylpyrimidine synthetase, encoded by WP_086891146.
- AMP + H2O -> Adenine + Alpha-D-Ribose 5-phosphate in the cytosol. AMP nucleosidase (EC 3.2.2.4), encoded by WP_086890391.
- ATP + Alpha-D-Ribose 5-phosphate <-> AMP + H+ + 5-Phospho-alpha-D-ribose 1-diphosphate in the cytosol. Phosphoribosylpyrophosphate synthetase (EC 2.7.6.1), encoded by WP_086891709.
- H+ + Nicotinate + 5-Phospho-alpha-D-ribose 1-diphosphate -> Nicotinate D-ribonucleotide + Diphosphate in the cytosol. NAPRTase (EC 2.4.2.11), encoded by WP_086892351.
- Alpha-D-Ribose 5-phosphate <-> D-Ribulose 5-phosphate in the cytosol. Ribose-5-phosphate isomerase (EC 5.3.1.6), encoded by WP_086890857.
- Alpha-D-Ribose 5-phosphate + D-Xylulose 5-phosphate <-> Glyceraldehyde 3-phosphate + Sedoheptulose 7-phosphate in the cytosol. Transketolase (EC 2.2.1.1), encoded by WP_086891438.
- N-Acetyl-D-glucosamine(anhydrous)N-Acetylmuramic acid [extracellular space] <-> N-Acetyl-D-glucosamine(anhydrous)N-Acetylmuramic acid [periplasm]. GlcNAc-anhMurNAc transport via diffusion (extracellular to periplasm), no gene assigned.
- 2 ATP + H+ -> P1,P4-Bis(5'-adenosyl) tetraphosphate + Diphosphate in the cytosol. Ap4A synthetase (EC 2.7.7.-), encoded by WP_086890709.
- L-Arabinose [extracellular space] + H+ [extracellular space] <-> L-Arabinose [cytosol] + H+ [cytosol]. L-arabinose transport via proton symport, no gene assigned.
- L-Arabinose [cytosol] + H+ [periplasm] -> H+ [cytosol] + L-Arabinose [periplasm]. L-arabinose transport via proton antiport (periplasm), encoded by WP_086890432 or WP_086892481.
- ATP [cytosol] + H2O [cytosol] + L-Arabinose [periplasm] -> ADP [cytosol] + L-Arabinose [cytosol] + H+ [cytosol] + Phosphate [cytosol]. L-arabinose transport via ABC system (periplasm) (EC 3.6.3.17), encoded by WP_086890815.
- ATP [cytosol] + H2O [cytosol] + L-Arginine [extracellular space] -> ADP [cytosol] + L-Arginine [cytosol] + H+ [cytosol] + Phosphate [cytosol]. L-arginine transport via ABC system (EC 3.6.3.21), encoded by WP_049147213 or WP_086891316 or (WP_086891204 and WP_086891316).
- L-Arginine + H2O -> L-Citrulline + Ammonium in the cytosol. Arginine deiminase (EC 3.5.3.6), encoded by WP_086891892.
- Ornithine [cytosol] + L-Arginine [periplasm] <-> L-Arginine [cytosol] + Ornithine [periplasm]. Arginine/ornithine antiporter (periplasm), encoded by WP_086891704.
- L-Arginine [cytosol] + H+ [periplasm] -> H+ [cytosol] + L-Arginine [periplasm]. L-arginine transport out via proton antiport (cytoplasm to periplasm), encoded by WP_086892426.
- ATP [cytosol] + H2O [cytosol] + L-Arginine [periplasm] -> ADP [cytosol] + L-Arginine [cytosol] + H+ [cytosol] + Phosphate [cytosol]. L-arginine transport via ABC system (periplasm) (EC 3.6.3.21), encoded by WP_005527963 or WP_049145056 or WP_049147213 or WP_086891316 or WP_086892037 or (WP_086891316 and WP_086891317).
- L-Arginine [extracellular space] <-> L-Arginine [cytosol]. ARGtiDF, encoded by WP_086892470.
- ATP [cytosol] + H2O [cytosol] + Ornithine [periplasm] -> ADP [cytosol] + H+ [cytosol] + Ornithine [cytosol] + Phosphate [cytosol]. Ornithine transport via ABC system (periplasm) (EC 3.6.3.21), encoded by WP_086891316 or WP_086892037.
- Ornithine [extracellular space] <-> Ornithine [cytosol]. Ornithine transport via diffusion, encoded by WP_086892470.
- Ornithine [extracellular space] <-> Ornithine [periplasm]. Ornithine transport via diffusion (extracellular to periplasm), no gene assigned.
- L-Asparagine [extracellular space] <-> L-Asparagine [periplasm]. L-asparagine transport via diffusion (extracellular to periplasm), no gene assigned.
- L-Asparagine [periplasm] + H+ [periplasm] <-> L-Asparagine [cytosol] + H+ [cytosol]. L-asparagine reversible transport via proton symport (periplasm), encoded by WP_086890506.
- L-Asparagine + H2O -> L-Aspartate + Ammonium in the cytosol. L-asparaginase (EC 3.5.1.38), encoded by WP_086891075.
- L-Aspartate -> Fumarate + Ammonium in the cytosol. L-aspartase (EC 4.3.1.1), encoded by WP_086891401.
- Arsenate [extracellular space] <-> Arsenate [periplasm]. Arsenate transporter (extracellular to periplasm), no gene assigned.
- H+ [periplasm] + Arsenate [periplasm] <-> Arsenate [cytosol] + H+ [cytosol]. Arsenate reversible transport via symport (periplasm), no gene assigned.
- Arsenate [cytosol] + Sodium [periplasm] -> Sodium [cytosol] + Arsenate [periplasm]. Arsenate transporter via sodium antiport (periplasm), encoded by WP_086892360.
- ATP [cytosol] + H2O [cytosol] + L-Aspartate [extracellular space] -> ADP [cytosol] + L-Aspartate [cytosol] + H+ [cytosol] + Phosphate [cytosol]. L-aspartate transport via ABC system (EC 3.6.3.21), encoded by WP_049145056 and WP_086891204.
- L-Aspartate [extracellular space] + 2 H+ [extracellular space] -> L-Aspartate [cytosol] + 2 H+ [cytosol]. Aspartate transport via proton symport (2 H), encoded by WP_086890488.
- L-Aspartate [extracellular space] + 3 H+ [extracellular space] -> L-Aspartate [cytosol] + 3 H+ [cytosol]. L-asparate transport via proton symport (3 H), encoded by WP_086891357.
- L-Aspartate [extracellular space] <-> L-Aspartate [periplasm]. L-aspartate transport via diffusion (extracellular to periplasm), no gene assigned.
- ATP [cytosol] + H2O [cytosol] + L-Aspartate [periplasm] -> ADP [cytosol] + L-Aspartate [cytosol] + H+ [cytosol] + Phosphate [cytosol]. L-aspartate transport via ABC system (periplasm) (EC 3.6.3.21), encoded by WP_049145056 or WP_086891204 or (WP_049145056 and WP_086891204) or (WP_086891204 and WP_086892306).
- L-Aspartate [periplasm] + 2 H+ [periplasm] -> L-Aspartate [cytosol] + 2 H+ [cytosol]. Aspartate transport via proton symport (2 H) (periplasm), encoded by WP_086890488.
- L-Aspartate [periplasm] + 3 H+ [periplasm] -> L-Aspartate [cytosol] + 3 H+ [cytosol]. L-asparate transport via proton symport (3 H) (periplasm), encoded by WP_086891357 or WP_086891400.
- ATP + H+ + H2O -> ITP + Ammonium in the cytosol. ATP amine hydrolysis (spontaneous) (EC 3.5.4.18), spontaneous (no gene).